nLc5Cer (cpd21540) in ModelSEED biochemistry

KEGG G00051

Formed in:
- UDP-galactose + Lc4Cer <=> UDP + nLc5Cer (rxn39571)
Consumed in:
- GDP-L-fucose + nLc5Cer <=> GDP + Type II B antigen (rxn31294, EC 2.4.1.-)